Relations of Homo sapiens ASB17 in Comparative Toxicogenomics Database, through Pathway Commons
This database curates links between chemicals and genes. Its gene-to-gene pairs are inferred by rule, often only because both genes are linked to the same chemical, so the cited papers may not show a direct effect.

ASB17 is affected by CGP 52608 [PMID 28238834]; aflatoxin B1 [PMID 27153756]; copper(II) sulfate [PMID 19549813].
ASB17 is in a complex with RORA.